DYNLL1: innate immunity interactions
Curated in InnateDB. Organism: Homo sapiens.

BMI1 interacts with DYNLL1 (physical association). coimmunoprecipitation, epithelial cell, prostate gland, PMID 24457600; affinity chromatography technology, PMID 24457600
DYNLL1 physically interacts with BCL2L11 (physical interaction). coimmunoprecipitation, kidney cell line, PMID 12591950; pull down, PMID 14561217; pull down, PMID 15193260; x-ray crystallography, PMID 11178896; affinity chromatography technology, PMID 15897869